A drug

[Properties]
* Formula: C17H19NO4. HCl
* Exact mass: 337.1081
* Mol weight: 337.80

[Efficacy]
* Analgesic (narcotic), Opioid receptor agonist

[Targets]
* OPRM1

[Pathways of the targets]
* Neuroactive ligand-receptor interaction (hsa04080)

[Class]
* Neuropsychiatric agent
* DG01564  Opioid receptor agonist
* DG01563  mu-Opioid receptor agonist
* Analgesic
* DG01984  Opioid analgesics

The drug described above: Oxymorphone hydrochloride (USP)
KEGG drug D00844
Also called: Numorphan (TN); Opana (TN)

[Products]
* OXYMORPHONE HYDROCHLORIDE (Amneal Pharmaceuticals LLC), OXYMORPHONE HYDROCHLORIDE (Amneal Pharmaceuticals of New York LLC), OXYMORPHONE HYDROCHLORIDE (Aurolife Pharma), OXYMORPHONE HYDROCHLORIDE (Bryant Ranch Prepack), OXYMORPHONE HYDROCHLORIDE (Bryant Ranch Prepack), OXYMORPHONE HYDROCHLORIDE (Camber Pharmaceuticals), OXYMORPHONE HYDROCHLORIDE (Epic Pharma), OXYMORPHONE HYDROCHLORIDE (Hikma Pharmaceuticals USA), OXYMORPHONE HYDROCHLORIDE (KVK-Tech), OXYMORPHONE HYDROCHLORIDE (Lake Erie Medical DBA Quality Care Products LLC), OXYMORPHONE HYDROCHLORIDE (XLCare Pharmaceuticals)

[Classification]
* Anatomical Therapeutic Chemical (ATC) classification > N NERVOUS SYSTEM > N02 ANALGESICS > N02A OPIOIDS > N02AA Natural opium alkaloids > N02AA11 Oxymorphone
* USP drug classification > Analgesics > Opioid Analgesics, Long-acting > Oxymorphone
* USP drug classification > Analgesics > Opioid Analgesics, Short-acting > Oxymorphone
* Drug groups > Neuropsychiatric agent > DG01564  Opioid receptor agonist > DG01563  mu-Opioid receptor agonist > DG01343  Oxymorphone
* Drug groups > Analgesic > DG01984  Opioid analgesics > DG01343  Oxymorphone
* Target-based classification of drugs > G Protein-coupled receptors > Rhodopsin family > Opioid > OPRM1

[Comment]
* ATC code: N02AA11
* Chemical structure group: DG01343
* Product (DG01343): D00844<US>

[Cross-references]
* CAS: 357-07-3
* PubChem: 7847909
* ChEBI: 7866
* LigandBox: D00844
* NIKKAJI: J219.953J
